Possible Homo sapiens genes, matched automatically to the figure's text: ADH4, ADH7, ADHFE1, ADH5, ADH1C, ADH1A, ADH6, ADH1B

Caption: Reaction pathway of monoamine metabolism by oxidative deamination by mitochondrial MAO. The primary product of MAO acting on a monoamine is the corresponding aldehyde, usually rapidly further oxidized by aldehyde dehydrogenase (ADH) to a carboxylic acid, which is the final excreted metabolite. Note also that the FAD-FADH2cycle generates hydrogen peroxide which itself requires inactivation by catalase or, in the brain, glutathione peroxidase (see also ).
Paper: Monoamine oxidase: isoforms and inhibitors in Parkinson's disease and depressive illness. Moussa B H Youdim, et al. Br J Pharmacol. 2006 Jan;147(Suppl 1):S287-S296. PMC1760741, F3
Pathway figure: Reaction pathway of monoamine metabolism by oxidative deamination by mitochondrial MAO
